# (FucNAc4N)1 (GalNAc)2 (Glc)1 (Rib-ol)1 (P)1 (PP-Und)1
KEGG glycan G13199

## Properties
* Mass: 968.9 (PP-Und)
* Composition: (FucNAc4N)1 (GalNAc)2 (Glc)1 (Rib-ol)1 (P)1 (PP-Und)1

## Pathways
* Teichoic acid biosynthesis (map00552)

## References
* Denapaite D et al. Biosynthesis of teichoic acids in Streptococcus pneumoniae and closely related species: lessons from genomes. Microb Drug Resist 18:344-58 (2012) PMID:22432701
* Seo HS et al. A new model of pneumococcal lipoteichoic acid structure resolves biochemical, biosynthetic, and serologic inconsistencies of the current model. J Bacteriol 190:2379-87 (2008) PMID:18245291
* Hess N et al. Lipoteichoic acid deficiency permits normal growth but impairs virulence of Streptococcus pneumoniae. Nat Commun 8:2093 (2017) PMID:29233962
